Reaction class: C1d-C5a:C1b-*:C1a+C1b+O1a-C1a+C1b+O5a
KEGG reaction class RC00503 (atom-type changes at the reaction centre, the different atoms and the matched atoms)

Substrate-product pairs:
* Acetoacetate / (S)-3-Hydroxy-3-methylglutaryl-CoA
* Acetoacetyl-CoA / (S)-3-Hydroxy-3-methylglutaryl-CoA

Reactions:
* (S)-3-Hydroxy-3-methylglutaryl-CoA <=> Acetyl-CoA + Acetoacetate (R01360)
* (S)-3-Hydroxy-3-methylglutaryl-CoA + CoA <=> Acetyl-CoA + H2O + Acetoacetyl-CoA (R01978)

Pathways:
* Valine, leucine and isoleucine degradation (rn00280)
* Butanoate metabolism (rn00650)
* Terpenoid backbone biosynthesis (rn00900)
* Metabolic pathways (rn01100)
* Biosynthesis of secondary metabolites (rn01110)

Orthologs:
* hydroxymethylglutaryl-CoA lyase [EC:4.1.3.4] (K01640)
* hydroxymethylglutaryl-CoA synthase [EC:2.3.3.10] (K01641)
